FANCB (Fanconi anemia, complementation group B)
Signalling relations curated in SPIKE. Organism: Homo sapiens.

- Member of: FANC(A-B-C-E-F-G-L-M) (complex)
- Interacts with: FAAP100 (Y2H) [PMID 17396147]